Targeted metabolomic and transcriptomic reveal the regulatory network of ultrasound on polyphenol biosynthesis in tender coconut flesh during storage
Targeted metabolomic and transcriptomic reveal the regulatory network of ultrasound on polyphenol biosynthesis in tender coconut flesh during storage. Cheng Fang, et al. Food Chem (Oxf). 2025 Dec;11(NA). PMC12410411, F6

The pathway associated with polyphenols biosynthesis in tender coconut meat
